CBFA2T2 (core-binding factor, runt domain, alpha subunit 2; translocated to, 2)
Signalling relations curated in SPIKE. Organism: Homo sapiens.

Upstream: MYC inhibits (-) CBFA2T2 by transcription regulation. MYC putative target genes [Zeller 2006, PMID 17093053]
Interacts with: ATN1 (IP) [PMID 16713569]; NTAQ1 (Y2H) [PMID 16189514, 17145710]; ZNF652 (Y2H) [PMID 17145710]; MDFI (IP) [PMID 16189514, 16713569]; RERE (IP) [PMID 16713569]; NCOR2 (IP) [PMID 16713569]; NCOR1 (IP) [PMID 16713569]; CBFB (IP) [PMID 16713569]; CBFA2T3 (IP) [PMID 16713569]; RUNX1T1 (IP) [PMID 16713569]; RUNX1 (IP) [PMID 16713569]; SIN3A (IP) [PMID 16713569]